MNXR158134: LPS heptose kinase I P putida LPS core synthesis

Reaction: Heptosyl heptosyl kdo2 lipidA from pseudomonas + ATP = Heptosyl 1 3 phospho 4 heptosyl 1 5 kdo2 lipidA + ADP
Not balanced or not checked.
Compounds:
- Heptosyl heptosyl kdo2 lipidA from pseudomonas (MNXM1093171; biggM:hhlipa_kt)
- ATP (MNXM3; chebi:30616), C10H12N5O13P3, charge -4, SMILES NC1=NC=NC2=C1N=CN2[C@@H]1O[C@H](COP(=O)([O-])OP(=O)([O-])OP(=O)([O-])[O-])[C@@H](O)[C@H]1O
- Heptosyl 1 3 phospho 4 heptosyl 1 5 kdo2 lipidA (MNXM1093199; biggM:hphlipa_kt)
- ADP (MNXM40333; chebi:456216), C10H12N5O10P2, charge -3, SMILES NC1=NC=NC2=C1N=CN2[C@@H]1O[C@H](COP(=O)([O-])OP(=O)([O-])[O-])[C@@H](O)[C@H]1O

The same reaction in each source database:
- BiGG HEPK1_kt (LPS heptose kinase I P putida LPS core synthesis): ADP C10H12N5O10P2 + H+ + Heptosyl  1 3  phospho   4  heptosyl  1 5  kdo2 lipidA = ATP C10H12N5O13P3 + Heptosyl heptosyl kdo2 lipidA from pseudomonas
